Regulog: LexA - Corynebacteriaceae
Species: Corynebacteriaceae
Database: RegPrecise 3
Biological process: SOS response
Effector: DNA damage
Regulator family: LexA
Regulator type: Transcription factor
Regulation mode: repressor
Genomes: Corynebacterium efficiens YS-314 (23 genes); Corynebacterium glutamicum ATCC 13032 (39 genes); Corynebacterium diphtheriae NCTC 13129 (13 genes); Corynebacterium jeikeium K411 (13 genes); Corynebacterium urealyticum DSM 7109 (11 genes); Corynebacterium aurimucosum ATCC 700975 (12 genes); Corynebacterium amycolatum SK46 (19 genes); Corynebacterium kroppenstedtii DSM 44385 (11 genes)
Most common sites: TGGTACGAGTGTTCGA, TCGAACAGTTGTGCGT, TCGCAATTATGTGCTA, TCGAACACTCGTACCA, TCGAACAAAGGTTCGT, TGGAACACATGTTCTA

Regulated gene orthologs, most conserved first:
- recA (Recombination protein RecA): 8 of 8 genomes (CE1849, cg2141, DIP1450, jk1116, cur_0874, cauri_1500, CORAM0001_0838, ckrop_1113)
- recX (Recombination regulator RecX): 8 of 8 genomes (CE1848, cg2140, DIP1449, jk1115, cur_0875, cauri_1499, CORAM0001_0839, ckrop_1111)
- cg2381 (Conserved hypothetical protein): 8 of 8 genomes (CE2064, cg2381, DIP1609, jk0739, cur_1216, cauri_1681, CORAM0001_1116, ckrop_0735)
- dnaE2 (Error-prone DNA polymerase): 8 of 8 genomes (CE0632, cg0738, DIP0612, jk1709, cur_0412, cauri_0500, CORAM0001_0285, ckrop_0333)
- lexA (SOS-response repressor LexA): 8 of 8 genomes (CE1823, cg2114, DIP1426, jk1106, cur_0884, cauri_1477, CORAM0001_0857, ckrop_1088)
- ruvC (Crossover junction endodeoxyribonuclease RuvC (EC 3.1.22.4)): 7 of 8 genomes (CE1775, cg1871, DIP1377, jk1056, cur_0934, cauri_1419, CORAM0001_2122)
- ruvA (Holliday junction DNA helicase (EC 3.6.4.12) motor protein): 7 of 8 genomes (CE1774, cg1870, DIP1376, jk1055, cur_0935, cauri_1418, CORAM0001_2123)
- ruvB (holliday junction DNA helicase RuvB (EC 3.6.4.12)): 7 of 8 genomes (CE1773, cg1869, DIP1375, jk1054, cur_0936, cauri_1417, CORAM0001_2124)
- cg0713 (Conserved hypothetical protein): 6 of 8 genomes (CE0627, cg0713, jk1717, cur_0403, cauri_0492, CORAM0001_0278)
- dinP (DNA polymerase IV): 6 of 8 genomes (CE0628, cg0714, jk1716, cur_0404, cauri_0493, CORAM0001_0279)
- divS (SOS-inducible cell-division suppressor): 6 of 8 genomes (CE1822, cg2113, DIP1425, cur_0885, cauri_1476, ckrop_2122)
- sbcD (DNA repair exonuclease SbcD): 6 of 8 genomes (CE1265, cg1318, DIP1025, jk1360, CORAM0001_0625, ckrop_1303)
- sbcC (ATPase involved in DNA repair): 6 of 8 genomes (CE1266, cg1319, DIP1026, jk1359, CORAM0001_0626, ckrop_1302)
- blt (Predicted permease): 4 of 8 genomes (CE1207, cg1288, cauri_1016, CORAM0001_0617)
- uvrA (Excinuclease ABC, subunit A): 4 of 8 genomes (CE1507, cg1560, DIP1159, CORAM0001_1690)
- putP (Sodium/proline symporter): 3 of 8 genomes (CE1262, cg1314, ckrop_1307)
- recN (DNA repair protein RecN): 3 of 8 genomes (CE1548, cg1602, DIP1182)
- radA (DNA repair protein RadA): 2 of 8 genomes (CE2524, cg2950)
- cg1080 (Predicted multicopper oxidase): 2 of 8 genomes (CE1018, cg1080)
- cg0875 (Conserved hypothetical protein): 2 of 8 genomes (CE0781, cg0875)
- Cg1429 (conserved hypothetical protein): 2 of 8 genomes (CE1361, cg1429)
- cg1289 (Predicted multidrug resistance protein): 2 of 8 genomes (CE1208, cg1289)
- cg2683 (Conserved hypothetical protein): 2 of 8 genomes (cg2683, CORAM0001_1381)
- modC (Modification methylase NgoMIV (EC 2.1.1.37)): 2 of 8 genomes (jk1858, CORAM0001_0615)
- helZ (SNF2 family DNA/RNA helicase): 2 of 8 genomes (CORAM0001_0623, ckrop_1305)
- cg1317 (SWF/SNF family helicase): 2 of 8 genomes (CORAM0001_0624, ckrop_1304)
- cg2733 (HNH nuclease): 1 of 8 genomes (cg2733)
- cg0841 (Hypothetical protein): 1 of 8 genomes (cg0841)
- pdxS (Pyridoxine biosynthesis glutamine amidotransferase, synthase subunit (EC 2.4.2.-)): 1 of 8 genomes (cg0898)
- pdxT (Pyridoxine biosynthesis glutamine amidotransferase, glutaminase subunit (EC 2.4.2.-)): 1 of 8 genomes (cg0899)
- cg0470 (Hypothetical protein): 1 of 8 genomes (cg0470)
- cg0471 (Hypothetical protein): 1 of 8 genomes (cg0471)
- cg2026 (Hypothetical protein): 1 of 8 genomes (cg2026)
- cg1884 (Conserved hypothetical protein): 1 of 8 genomes (cg1884)
- cg0742 (Hypothetical protein): 1 of 8 genomes (cg0742)
- cg2034 (Hypothetical protein): 1 of 8 genomes (cg2034)
- cg0834 (Predicted ABC transporter, substrate binding protein): 1 of 8 genomes (cg0834)
- ftsK (cell division protein, required for cell division and chromosomepartitioning): 1 of 8 genomes (cg2158)
- cg1255 (HNH endonuclease): 1 of 8 genomes (cg1255)
